Ap2a2 (MGI:MGI:101920)
GO-CAM causal activity model. Organism: Mus musculus.

Annotated activities:
- Ap2a2 acts causally upstream of or within vesicle-mediated transport [PMID 9714600]
- Ap2a2 acts causally upstream of or within intracellular protein transport [PMID 9714600]
- Ap2a2 has protein binding; input Dennd1a [PMID 17182770]
Other statements:
- Ap2a2 (located in secretory granule) [PMID 9714600]
- Ap2a2 (part of membrane coat) [PMID 11879655]